# UBQLN1
Type: protein
Organism: Homo sapiens
Identifier: Q9UMX0
Protein name: Ubiquilin-1

Curated causal relations that act on it:
- SMURF1 (E3 ubiquitin-protein ligase SMURF1) acts, with unknown effect, on UBQLN1 by ubiquitination.
  Evidence (PMID 20804422; in vitro): Recombinant proteins were used to profile substrate ubiquitination by the Smurf1 ubiquitin ligase on a global scale using protein microarrays. T Proteins ubiquitinated on the protein microarray were confirmed as potential substrates of the Smurf1 activity using an off chip in vitro ubiquitination assay.